dolichol kinase (SEC59, UniProt P20048)

Organism: Saccharomyces cerevisiae S288C
EC: 2.7.1.108

Function:
Involved in the synthesis of the sugar donor Dol-P-Man which is required in the synthesis of N-linked and O-linked oligosaccharides and for that of GPI anchors. It is required for spore germination. Has an essential role in cellular metabolism.

Reactions catalysed:
Dolichol-20 + Cytidine triphosphate => Dolichol phosphate + Hydrogen Ion + CDP